lipopolysaccharide, E coli O55-B5 (part 3 of 12)
Mus musculus, Comparative Toxicogenomics Database, MeSH C482199

- nuciferine inhibits the reaction [lipopolysaccharide, E coli O55-B5 results in decreased expression of GPX4 protein] (PMID 37734199)
- 4-hydroxybenzoic acid affects the reaction [lipopolysaccharide, E coli O55-B5 affects the cleavage of GSDMD protein] (PMID 39389441)
- 4-hydroxybenzoic acid inhibits the reaction [[Nigericin co-treated with lipopolysaccharide, E coli O55-B5] results in increased cleavage of GSDMD protein] (PMID 39389441)
- [5-(3-(4-(4-benzylpiperazin-1-yl)-N-(4-phenylthiazol-2-yl))propanamide co-treated with 4-hydroxybenzoic acid] inhibits the reaction [[Nigericin co-treated with lipopolysaccharide, E coli O55-B5] results in increased cleavage of GSDMD protein] (PMID 39389441)
- [Nigericin co-treated with lipopolysaccharide, E coli O55-B5] results in increased cleavage of GSDMD protein (PMID 39389441)
- [lipopolysaccharide, E coli O55-B5 co-treated with Benzo(a)pyrene] affects the expression of GSS mRNA (PMID 28987381)
- [lipopolysaccharide, E coli O55-B5 co-treated with Benzo(a)pyrene] affects the expression of GSTM1 mRNA (PMID 28987381)
- [lipopolysaccharide, E coli O55-B5 co-treated with Benzo(a)pyrene] affects the expression of GSTP1 mRNA (PMID 28987381)
- [lipopolysaccharide, E coli O55-B5 co-treated with Benzo(a)pyrene] affects the expression of GSTT1 mRNA (PMID 28987381)
- [lipopolysaccharide, E coli O55-B5 co-treated with Benzo(a)pyrene] affects the expression of GUSB mRNA (PMID 28987381)
- [trovafloxacin co-treated with lipopolysaccharide, E coli O55-B5] results in increased expression of H2-L mRNA (PMID 18930950)
- beraprost inhibits the reaction [[Galactosamine co-treated with lipopolysaccharide, E coli O55-B5] results in increased expression of HBEGF mRNA] (PMID 28887131)
- [Galactosamine co-treated with lipopolysaccharide, E coli O55-B5] results in increased expression of HBEGF mRNA (PMID 28887131)
- ONO 1301 inhibits the reaction [[Galactosamine co-treated with lipopolysaccharide, E coli O55-B5] results in increased expression of HBEGF mRNA] (PMID 28887131)
- HDAC3 protein affects the reaction [lipopolysaccharide, E coli O55-B5 results in decreased expression of NFKBIA protein] (PMID 34780724)
- HDAC3 protein affects the reaction [lipopolysaccharide, E coli O55-B5 results in increased expression of IL1B mRNA] (PMID 34780724)
- HDAC3 protein affects the reaction [lipopolysaccharide, E coli O55-B5 results in increased expression of IL6 mRNA] (PMID 34780724)
- HDAC3 protein affects the reaction [lipopolysaccharide, E coli O55-B5 results in increased expression of TNF mRNA] (PMID 34780724)
- HDAC3 protein affects the reaction [lipopolysaccharide, E coli O55-B5 results in increased phosphorylation of STAT3 protein] (PMID 34780724)
- nimbolide inhibits the reaction [lipopolysaccharide, E coli O55-B5 results in increased expression of HDAC3 mRNA] (PMID 34780724)
- nimbolide inhibits the reaction [lipopolysaccharide, E coli O55-B5 results in increased expression of HDAC3 protein] (PMID 34780724)
- [lipopolysaccharide, E coli O55-B5 co-treated with Cannabidiol] results in decreased expression of HES2 mRNA (PMID 30742662)
- MW167 inhibits the reaction [lipopolysaccharide, E coli O55-B5 results in increased expression of HHEX mRNA] (PMID 37671635)
- 2-amino-3-(4'-N,N-bis(2-chloroethyl)amino)phenylpropionic acid N-oxide inhibits the reaction [[Formaldehyde co-treated with lipopolysaccharide, E coli O55-B5] results in increased expression of HIF1A protein] (PMID 37105513)
- bisphenol A diglycidyl ether affects the reaction [[cobaltous chloride co-treated with lipopolysaccharide, E coli O55-B5 co-treated with Phloretin] results in increased expression of HIF1A mRNA] (PMID 32408695)
- [cobaltous chloride co-treated with lipopolysaccharide, E coli O55-B5 co-treated with Phloretin] results in increased expression of HIF1A mRNA (PMID 32408695)
- [Formaldehyde co-treated with lipopolysaccharide, E coli O55-B5] results in increased expression of HIF1A protein (PMID 37105513)
- nuciferine inhibits the reaction [lipopolysaccharide, E coli O55-B5 results in increased expression of HIF1A protein] (PMID 37734199)
- 2-amino-3-(4'-N,N-bis(2-chloroethyl)amino)phenylpropionic acid N-oxide inhibits the reaction [[Formaldehyde co-treated with lipopolysaccharide, E coli O55-B5] results in increased expression of HK2 protein] (PMID 37105513)
- [Formaldehyde co-treated with lipopolysaccharide, E coli O55-B5] results in increased expression of HK2 protein (PMID 37105513)
- [trovafloxacin co-treated with lipopolysaccharide, E coli O55-B5] results in increased expression of HLA-A mRNA (PMID 18930950)
- alpha-cyano-(3,4-dihydroxy)-N-benzylcinnamide inhibits the reaction [lipopolysaccharide, E coli O55-B5 affects the localization of HMGB1 protein] (PMID 25651848)
- PARP1 protein affects the reaction [lipopolysaccharide, E coli O55-B5 results in increased secretion of HMGB1 protein] (PMID 25517228)
- prolinedithiocarbamate inhibits the reaction [lipopolysaccharide, E coli O55-B5 affects the localization of HMGB1 protein] (PMID 25651848)
- Resveratrol inhibits the reaction [lipopolysaccharide, E coli O55-B5 affects the localization of HMGB1 protein] (PMID 25651848)
- 2''-galloylhyperin promotes the reaction [lipopolysaccharide, E coli O55-B5 results in increased expression of HMOX1 protein] (PMID 30849337)
- 3-methylquercetin inhibits the reaction [lipopolysaccharide, E coli O55-B5 results in decreased expression of HMOX1 mRNA] (PMID 24337631)
- [6-methoxyflavone co-treated with lipopolysaccharide, E coli O55-B5] results in increased expression of HMOX1 protein (PMID 35272244)
- Acetylcysteine inhibits the reaction [lipopolysaccharide, E coli O55-B5 results in decreased expression of HMOX1 protein] (PMID 37369159)
- corynoline promotes the reaction [lipopolysaccharide, E coli O55-B5 results in increased expression of HMOX1 protein] (PMID 34477289)
- Dexamethasone promotes the reaction [lipopolysaccharide, E coli O55-B5 results in increased expression of HMOX1 protein] (PMID 30849337)
- Geraniin promotes the reaction [lipopolysaccharide, E coli O55-B5 results in increased expression of HMOX1 protein] (PMID 27181634)
- Hemin inhibits the reaction [lipopolysaccharide, E coli O55-B5 results in increased expression of HMOX1 protein] (PMID 15316927)
- Hemin promotes the reaction [lipopolysaccharide, E coli O55-B5 results in increased expression of HMOX1 protein] (PMID 15316927)
- hesperetin promotes the reaction [lipopolysaccharide, E coli O55-B5 results in increased expression of HMOX1 protein] (PMID 15316927)
- HMOX1 protein inhibits the reaction [lipopolysaccharide, E coli O55-B5 results in increased expression of NOS2 protein] (PMID 15316927)
- KEAP1 gene mutant form promotes the reaction [lipopolysaccharide, E coli O55-B5 results in increased expression of HMOX1 mRNA] (PMID 23906629)
- [lipopolysaccharide, E coli O55-B5 co-treated with asperuloside] results in increased expression of HMOX1 protein (PMID 33974900)
- [lipopolysaccharide, E coli O55-B5 co-treated with Cannabidiol] results in increased expression of HMOX1 mRNA (PMID 30742662)
- [lipopolysaccharide, E coli O55-B5 co-treated with Dronabinol] results in increased expression of HMOX1 mRNA (PMID 30742662)
- naringenin promotes the reaction [lipopolysaccharide, E coli O55-B5 results in increased expression of HMOX1 protein] (PMID 15316927)
- S-allylmercapto-N-acetylcysteine inhibits the reaction [lipopolysaccharide, E coli O55-B5 results in decreased expression of HMOX1 protein] (PMID 37369159)
- tempol inhibits the reaction [lipopolysaccharide, E coli O55-B5 results in increased expression of HMOX1 protein] (PMID 38454815)
- [trovafloxacin co-treated with lipopolysaccharide, E coli O55-B5] results in increased expression of HMOX1 mRNA (PMID 18930950)
- NOS2 protein affects the reaction [lipopolysaccharide, E coli O55-B5 results in increased expression of HMOX2 protein] (PMID 12114211)
- [trovafloxacin co-treated with lipopolysaccharide, E coli O55-B5] results in decreased expression of HNRNPF mRNA (PMID 18930950)
- Acetylcysteine inhibits the reaction [Drugs, Chinese Herbal inhibits the reaction [lipopolysaccharide, E coli O55-B5 results in increased expression of ICAM1 protein]] (PMID 19642688)
- Drugs, Chinese Herbal inhibits the reaction [lipopolysaccharide, E coli O55-B5 results in increased expression of ICAM1 protein] (PMID 19642688)
- [lipopolysaccharide, E coli O55-B5 co-treated with Particulate Matter] results in increased expression of ICAM1 mRNA (PMID 15522845)
- [lipopolysaccharide, E coli O55-B5 co-treated with Vehicle Emissions] results in increased expression of ICAM1 mRNA (PMID 15522845)
- lipopolysaccharide, E coli O55-B5 results in increased secretion of and results in increased expression of ICAM1 protein (PMID 21724870)
- Particulate Matter promotes the reaction [lipopolysaccharide, E coli O55-B5 results in increased expression of ICAM1 protein] (PMID 11991888)
- tetrathiomolybdate inhibits the reaction [lipopolysaccharide, E coli O55-B5 results in increased expression of ICAM1 mRNA] (PMID 21724870)
- tetrathiomolybdate inhibits the reaction [lipopolysaccharide, E coli O55-B5 results in increased secretion of and results in increased expression of ICAM1 protein] (PMID 21724870)
- [trovafloxacin co-treated with lipopolysaccharide, E coli O55-B5] results in increased expression of ICAM1 mRNA (PMID 18930950)
- Vehicle Emissions promotes the reaction [lipopolysaccharide, E coli O55-B5 results in increased expression of ICAM1 protein] (PMID 11991888)
- [trovafloxacin co-treated with lipopolysaccharide, E coli O55-B5] results in decreased expression of ID2 mRNA (PMID 18930950)
- IDO1 gene mutant form affects the susceptibility to lipopolysaccharide, E coli O55-B5 (PMID 24930766)
- IDO1 gene mutant form promotes the reaction [lipopolysaccharide, E coli O55-B5 results in increased expression of IL10 protein] (PMID 24930766)
- [lipopolysaccharide, E coli O55-B5 co-treated with Particulate Matter] results in increased expression of IFI47 mRNA (PMID 15522845)
- [lipopolysaccharide, E coli O55-B5 co-treated with Vehicle Emissions] results in increased expression of IFI47 mRNA (PMID 15522845)
- MW167 inhibits the reaction [lipopolysaccharide, E coli O55-B5 results in increased expression of IFITM6 mRNA] (PMID 37671635)
- Cannabidiol inhibits the reaction [lipopolysaccharide, E coli O55-B5 results in increased expression of IFNB1 mRNA] (PMID 19910459)
- Cannabidiol inhibits the reaction [lipopolysaccharide, E coli O55-B5 results in increased secretion of IFNB1 protein] (PMID 19910459)
- Chloroquine inhibits the reaction [lipopolysaccharide, E coli O55-B5 results in increased expression of IFNB1 mRNA] (PMID 28134560)
- Chloroquine inhibits the reaction [lipopolysaccharide, E coli O55-B5 results in increased expression of IFNB1 protein] (PMID 28134560)
- Dronabinol inhibits the reaction [lipopolysaccharide, E coli O55-B5 results in increased expression of IFNB1 mRNA] (PMID 19910459)
- Dronabinol inhibits the reaction [lipopolysaccharide, E coli O55-B5 results in increased secretion of IFNB1 protein] (PMID 19910459)
- [lipopolysaccharide, E coli O55-B5 co-treated with Cannabidiol] results in decreased expression of IFNB1 mRNA (PMID 30742662)
- [lipopolysaccharide, E coli O55-B5 co-treated with Dronabinol] results in decreased expression of IFNB1 mRNA (PMID 30742662)
- MRT67307 inhibits the reaction [lipopolysaccharide, E coli O55-B5 results in increased secretion of IFNB1 protein] (PMID 21138416)
- USP25 protein affects the reaction [Chloroquine inhibits the reaction [lipopolysaccharide, E coli O55-B5 results in increased expression of IFNB1 mRNA]] (PMID 28134560)
- USP25 protein affects the reaction [Chloroquine inhibits the reaction [lipopolysaccharide, E coli O55-B5 results in increased expression of IFNB1 protein]] (PMID 28134560)
- 5-dimethylamiloride inhibits the reaction [[lipopolysaccharide, E coli O55-B5 co-treated with IFNG protein] results in increased secretion of IL12B protein] (PMID 11420121)
- 5-(N-methyl-N-isobutyl)amiloride inhibits the reaction [[lipopolysaccharide, E coli O55-B5 co-treated with IFNG protein] results in increased secretion of IL12B protein] (PMID 11420121)
- Amiloride inhibits the reaction [[lipopolysaccharide, E coli O55-B5 co-treated with IFNG protein] results in increased secretion of IL12B protein] (PMID 11420121)
- benzamil inhibits the reaction [[lipopolysaccharide, E coli O55-B5 co-treated with IFNG protein] results in increased secretion of IL12B protein] (PMID 11420121)
- ethylisopropylamiloride inhibits the reaction [[lipopolysaccharide, E coli O55-B5 co-treated with IFNG protein] results in increased secretion of IL12B protein] (PMID 11420121)
- IFNG protein promotes the reaction [lipopolysaccharide, E coli O55-B5 results in increased expression of NOS2 mRNA] (PMID 10868913)
- IFNG protein promotes the reaction [lipopolysaccharide, E coli O55-B5 results in increased expression of SPP1 mRNA] (PMID 10868913)
- IFNG protein promotes the reaction [[trovafloxacin co-treated with lipopolysaccharide, E coli O55-B5] results in increased expression of TNF protein] (PMID 18930950)
- IFNG protein results in increased susceptibility to [trovafloxacin co-treated with lipopolysaccharide, E coli O55-B5] (PMID 18930950)
- [lipopolysaccharide, E coli O55-B5 co-treated with IFNG protein] results in increased expression of IL12B mRNA (PMID 11420121)
- [lipopolysaccharide, E coli O55-B5 co-treated with IFNG protein] results in increased phosphorylation of MAPK1 protein (PMID 11420121)
- [lipopolysaccharide, E coli O55-B5 co-treated with IFNG protein] results in increased phosphorylation of MAPK3 protein (PMID 11420121)
- [lipopolysaccharide, E coli O55-B5 co-treated with IFNG protein] results in increased secretion of IL12B protein (PMID 11420121)
- neocuproine inhibits the reaction [lipopolysaccharide, E coli O55-B5 results in increased expression of IFNG protein] (PMID 23604539)
- SPP1 protein inhibits the reaction [IFNG protein promotes the reaction [lipopolysaccharide, E coli O55-B5 results in increased expression of NOS2 mRNA]] (PMID 10868913)
- Thiourea analog inhibits the reaction [IFNG protein promotes the reaction [lipopolysaccharide, E coli O55-B5 results in increased expression of SPP1 mRNA]] (PMID 10868913)
- trovafloxacin promotes the reaction [lipopolysaccharide, E coli O55-B5 results in increased expression of IFNG protein] (PMID 18930950)
- [O,O-diethyl O-3,5,6-trichloro-2-pyridyl phosphate co-treated with Rimonabant co-treated with lipopolysaccharide, E coli O55-B5] results in increased expression of IFNG1 protein (PMID 36858108)
- [Rimonabant co-treated with lipopolysaccharide, E coli O55-B5] results in increased expression of IFNG1 protein (PMID 36858108)
- [trovafloxacin co-treated with lipopolysaccharide, E coli O55-B5] results in increased expression of IFRD1 mRNA (PMID 18930950)
- [trovafloxacin co-treated with lipopolysaccharide, E coli O55-B5] results in increased expression of IGFBP1 mRNA (PMID 18930950)
- [trovafloxacin co-treated with lipopolysaccharide, E coli O55-B5] results in increased expression of IGTP mRNA (PMID 18930950)
- 1,2-naphthoquinone inhibits the reaction [lipopolysaccharide, E coli O55-B5 results in increased activity of IKBKB protein] (PMID 21139339)
- IKBKB gene mutant form inhibits the reaction [KEAP1 gene mutant form promotes the reaction [lipopolysaccharide, E coli O55-B5 results in increased expression of IL6 mRNA]] (PMID 23906629)
- IKBKB gene mutant form inhibits the reaction [lipopolysaccharide, E coli O55-B5 results in increased expression of IL6 mRNA] (PMID 23906629)
- KEAP1 protein affects the reaction [lipopolysaccharide, E coli O55-B5 affects the expression of IKBKB protein] (PMID 23906629)
- 1,1-dimethylbutyl-1-deoxy-Delta(9)-THC promotes the reaction [lipopolysaccharide, E coli O55-B5 results in increased secretion of IL10 protein] (PMID 30620895)
- 1-(2-(1-adamantyl)ethyl)-1-pentyl-3-(3-(4-pyridyl)propyl)urea promotes the reaction [lipopolysaccharide, E coli O55-B5 results in increased expression of IL10 protein] (PMID 19878665)
- 2-(1-carboxy-2-(3-(3,5-dichlorobenzyl)-3H-imidazol-4-yl)ethylamino)-4-methylpentanoic acid inhibits the reaction [lipoxin A4 promotes the reaction [lipopolysaccharide, E coli O55-B5 results in increased expression of IL10 protein]] (PMID 29969931)
- 2-chloro-5-nitrobenzanilide affects the reaction [caryophyllene promotes the reaction [lipopolysaccharide, E coli O55-B5 results in increased secretion of IL10 protein]] (PMID 30620895)
- 7-Ala-angiotensin (1-7) inhibits the reaction [lipoxin A4 promotes the reaction [lipopolysaccharide, E coli O55-B5 results in increased expression of IL10 protein]] (PMID 29969931)
- butyloxycarbonyl-phenylalanyl-leucyl-phenylalanyl-leucyl-phenylalanine inhibits the reaction [lipoxin A4 promotes the reaction [lipopolysaccharide, E coli O55-B5 results in increased expression of IL10 protein]] (PMID 29969931)
- Capsaicin promotes the reaction [lipopolysaccharide, E coli O55-B5 results in increased expression of IL10 protein] (PMID 19878665)
- caryophyllene promotes the reaction [lipopolysaccharide, E coli O55-B5 results in increased secretion of IL10 protein] (PMID 30620895)
- Folic Acid promotes the reaction [lipopolysaccharide, E coli O55-B5 results in increased secretion of IL10 protein] (PMID 27738387)
- Imipramine affects the reaction [caryophyllene promotes the reaction [lipopolysaccharide, E coli O55-B5 results in increased secretion of IL10 protein]] (PMID 30620895)
- iodopravadoline inhibits the reaction [1,1-dimethylbutyl-1-deoxy-Delta(9)-THC promotes the reaction [lipopolysaccharide, E coli O55-B5 results in increased secretion of IL10 protein]] (PMID 30620895)
- iodopravadoline inhibits the reaction [caryophyllene promotes the reaction [lipopolysaccharide, E coli O55-B5 results in increased secretion of IL10 protein]] (PMID 30620895)
- jujuboside A promotes the reaction [lipopolysaccharide, E coli O55-B5 results in increased expression of IL10 mRNA] (PMID 36502962)
- lipoxin A4 promotes the reaction [lipopolysaccharide, E coli O55-B5 results in increased expression of IL10 protein] (PMID 29969931)
- SB 203580 inhibits the reaction [Folic Acid promotes the reaction [lipopolysaccharide, E coli O55-B5 results in increased secretion of IL10 protein]] (PMID 27738387)
- SB 203580 inhibits the reaction [lipopolysaccharide, E coli O55-B5 results in increased secretion of IL10 protein] (PMID 27738387)
- Synephrine promotes the reaction [lipopolysaccharide, E coli O55-B5 results in increased expression of IL10 protein] (PMID 24487736)
- TRPV1 gene mutant form inhibits the reaction [1-(2-(1-adamantyl)ethyl)-1-pentyl-3-(3-(4-pyridyl)propyl)urea promotes the reaction [lipopolysaccharide, E coli O55-B5 results in increased expression of IL10 protein]] (PMID 19878665)
- TRPV1 gene mutant form inhibits the reaction [Capsaicin promotes the reaction [lipopolysaccharide, E coli O55-B5 results in increased expression of IL10 protein]] (PMID 19878665)
- arsenite inhibits the reaction [lipopolysaccharide, E coli O55-B5 results in increased expression of IL12A mRNA] (PMID 25680285)
- lipopolysaccharide, E coli O55-B5 results in increased expression of and results in increased secretion of IL12A protein (PMID 33706241)
- neocuproine inhibits the reaction [lipopolysaccharide, E coli O55-B5 results in increased expression of IL12A protein] (PMID 23604539)
- NFE2L2 gene mutant form inhibits the reaction [arsenite inhibits the reaction [lipopolysaccharide, E coli O55-B5 results in increased expression of IL12A mRNA]] (PMID 25680285)
- arsenite inhibits the reaction [lipopolysaccharide, E coli O55-B5 results in increased expression of IL12B mRNA] (PMID 25680285)
- farnesyl pyrophosphate inhibits the reaction [lipopolysaccharide, E coli O55-B5 results in increased expression of IL12B protein] (PMID 15187114)
- geranylgeranyl pyrophosphate inhibits the reaction [lipopolysaccharide, E coli O55-B5 results in increased expression of IL12B protein] (PMID 15187114)
- Mevalonic Acid inhibits the reaction [lipopolysaccharide, E coli O55-B5 results in increased expression of IL12B protein] (PMID 15187114)
- NFE2L2 gene mutant form inhibits the reaction [arsenite inhibits the reaction [lipopolysaccharide, E coli O55-B5 results in increased expression of IL12B mRNA]] (PMID 25680285)
- Simvastatin promotes the reaction [lipopolysaccharide, E coli O55-B5 results in increased expression of IL12B mRNA] (PMID 15187114)
- Simvastatin promotes the reaction [lipopolysaccharide, E coli O55-B5 results in increased expression of IL12B protein] (PMID 15187114)
- [trovafloxacin co-treated with lipopolysaccharide, E coli O55-B5] results in increased expression of IL17RA mRNA (PMID 18930950)
- [Alendronate co-treated with Lovastatin co-treated with lipopolysaccharide, E coli O55-B5] results in increased secretion of IL18 protein (PMID 21430599)
- geraniol inhibits the reaction [[Alendronate co-treated with Lovastatin co-treated with lipopolysaccharide, E coli O55-B5] results in increased secretion of IL18 protein] (PMID 21430599)
- geraniol promotes the reaction [lonafarnib inhibits the reaction [[Alendronate co-treated with Lovastatin co-treated with lipopolysaccharide, E coli O55-B5] results in increased secretion of IL18 protein]] (PMID 21430599)
- geraniol promotes the reaction [manumycin inhibits the reaction [[Alendronate co-treated with Lovastatin co-treated with lipopolysaccharide, E coli O55-B5] results in increased secretion of IL18 protein]] (PMID 21430599)
- geraniol promotes the reaction [tipifarnib inhibits the reaction [[Alendronate co-treated with Lovastatin co-treated with lipopolysaccharide, E coli O55-B5] results in increased secretion of IL18 protein]] (PMID 21430599)
- IL18 protein results in increased susceptibility to [trovafloxacin co-treated with lipopolysaccharide, E coli O55-B5] (PMID 18930950)
- jujuboside A inhibits the reaction [lipopolysaccharide, E coli O55-B5 results in increased expression of IL18 protein] (PMID 36502962)
- KL protein inhibits the reaction [Tetrachlorodibenzodioxin promotes the reaction [lipopolysaccharide, E coli O55-B5 results in increased expression of IL18 mRNA]] (PMID 29885354)
- KL protein inhibits the reaction [Tetrachlorodibenzodioxin promotes the reaction [lipopolysaccharide, E coli O55-B5 results in increased expression of IL18 protein]] (PMID 29885354)
- [lipopolysaccharide, E coli O55-B5 co-treated with Adenosine Triphosphate] results in increased expression of IL18 mRNA (PMID 29378952)
- lonafarnib inhibits the reaction [[Alendronate co-treated with Lovastatin co-treated with lipopolysaccharide, E coli O55-B5] results in increased secretion of IL18 protein] (PMID 21430599)
- manumycin inhibits the reaction [[Alendronate co-treated with Lovastatin co-treated with lipopolysaccharide, E coli O55-B5] results in increased secretion of IL18 protein] (PMID 21430599)
- Tetrachlorodibenzodioxin promotes the reaction [lipopolysaccharide, E coli O55-B5 results in increased expression of IL18 mRNA] (PMID 29885354)
- Tetrachlorodibenzodioxin promotes the reaction [lipopolysaccharide, E coli O55-B5 results in increased secretion of IL18 protein] (PMID 29885354)
- tipifarnib inhibits the reaction [[Alendronate co-treated with Lovastatin co-treated with lipopolysaccharide, E coli O55-B5] results in increased secretion of IL18 protein] (PMID 21430599)
- trovafloxacin promotes the reaction [lipopolysaccharide, E coli O55-B5 results in increased expression of IL18 protein] (PMID 18930950)
- lipopolysaccharide, E coli O55-B5 promotes the reaction [[Chromium Alloys co-treated with titanium alloy (TiAl6V4) co-treated with titanium nitride co-treated with Silicon Dioxide] results in increased expression of IL1A protein] (PMID 12168658)
- neocuproine inhibits the reaction [lipopolysaccharide, E coli O55-B5 results in increased expression of IL1A protein] (PMID 23604539)
- tetrathiomolybdate inhibits the reaction [lipopolysaccharide, E coli O55-B5 results in increased secretion of IL1A protein] (PMID 21724870)
- 1,1-dimethylbutyl-1-deoxy-Delta(9)-THC inhibits the reaction [lipopolysaccharide, E coli O55-B5 results in increased secretion of IL1B protein] (PMID 30620895)
- 1-(2-(1-adamantyl)ethyl)-1-pentyl-3-(3-(4-pyridyl)propyl)urea inhibits the reaction [lipopolysaccharide, E coli O55-B5 results in increased expression of IL1B protein] (PMID 19878665)
- 1,2-dibromo-4-(1,2-dibromoethyl)cyclohexane inhibits the reaction [lipopolysaccharide, E coli O55-B5 results in increased expression of IL1B mRNA] (PMID 31696622)
- 1-hydroxy-2-naphthoic acid analog inhibits the reaction [lipopolysaccharide, E coli O55-B5 results in increased expression of IL1B mRNA] (PMID 21667204)
- 1-hydroxy-2-naphthoic acid analog inhibits the reaction [lipopolysaccharide, E coli O55-B5 results in increased secretion of IL1B protein] (PMID 21667204)
- 2-(1-carboxy-2-(3-(3,5-dichlorobenzyl)-3H-imidazol-4-yl)ethylamino)-4-methylpentanoic acid inhibits the reaction [lipoxin A4 inhibits the reaction [lipopolysaccharide, E coli O55-B5 results in increased expression of IL1B protein]] (PMID 29969931)
- 2-amino-3-(4'-N,N-bis(2-chloroethyl)amino)phenylpropionic acid N-oxide inhibits the reaction [[Formaldehyde co-treated with lipopolysaccharide, E coli O55-B5] results in increased secretion of IL1B protein] (PMID 37105513)
- 2-amino-6-(2-(cyclopropylmethoxy)-6-hydroxyphenyl)-4-piperidin-4-yl nicotinonitrile inhibits the reaction [[lipopolysaccharide, E coli O55-B5 co-treated with Nigericin] results in increased secretion of IL1B protein] (PMID 29378952)
- 2-amino-6-(2-(cyclopropylmethoxy)-6-hydroxyphenyl)-4-piperidin-4-yl nicotinonitrile promotes the reaction [dapansutrile inhibits the reaction [[lipopolysaccharide, E coli O55-B5 co-treated with Nigericin] results in increased secretion of IL1B protein]] (PMID 29378952)
- 2-chloro-5-nitrobenzanilide affects the reaction [caryophyllene inhibits the reaction [lipopolysaccharide, E coli O55-B5 results in increased secretion of IL1B protein]] (PMID 30620895)
- 2-chloro-5-nitrobenzanilide inhibits the reaction [geraniol inhibits the reaction [[lipopolysaccharide, E coli O55-B5 co-treated with Galactosamine] results in increased expression of IL1B protein]] (PMID 30550845)
- 2-chloro-5-nitrobenzanilide inhibits the reaction [ligustilide inhibits the reaction [lipopolysaccharide, E coli O55-B5 results in increased expression of IL1B mRNA]] (PMID 33130971)
- 2-chloro-5-nitrobenzanilide inhibits the reaction [ligustilide inhibits the reaction [lipopolysaccharide, E coli O55-B5 results in increased secretion of IL1B protein]] (PMID 33130971)
- 2-chloro-5-nitrobenzanilide inhibits the reaction [nuciferine inhibits the reaction [lipopolysaccharide, E coli O55-B5 results in increased secretion of IL1B protein]] (PMID 30056259)
- 3-(5-(4-(cyclopentyloxy)-2-hydroxybenzoyl)-2-((3-hydroxy-1,2-benzisoxazol-6-yl)methoxy)phenyl)propionic acid inhibits the reaction [lipopolysaccharide, E coli O55-B5 results in increased expression of IL1B mRNA] (PMID 39389441)
- 3,5-dibromo-4-(3,4-dimethoxyphenyl)-1H-pyrrole-2-carboxylic acid ethyl ester analog inhibits the reaction [lipopolysaccharide, E coli O55-B5 results in increased expression of IL1B mRNA] (PMID 29247640)
- 3-aminobenzamide inhibits the reaction [lipopolysaccharide, E coli O55-B5 results in increased expression of IL1B mRNA] (PMID 19962977)
- 3-methyladenine inhibits the reaction [jujuboside A inhibits the reaction [lipopolysaccharide, E coli O55-B5 results in increased expression of and results in increased cleavage of IL1B protein]] (PMID 36502962)
- 3-oxo-29-noroleana-1,9(11),12-trien-2,20-dicarbonitrile inhibits the reaction [lipopolysaccharide, E coli O55-B5 results in increased expression of IL1B mRNA] (PMID 23373965)
- 4-hydroxybenzoic acid affects the reaction [lipopolysaccharide, E coli O55-B5 affects the expression of IL1B mRNA] (PMID 39389441)
- 4-hydroxybenzoic acid affects the reaction [lipopolysaccharide, E coli O55-B5 affects the expression of IL1B protein] (PMID 39389441)
